Curated lipid reactions of one Homo sapiens enzyme (SwissLipids):

- androst-5-ene-3,17-dione => androstenedione [RHEA:43937]
- pregn-5-ene-3,20-dione => progesterone [RHEA:43929]

The entry described above is GSTA3 (Glutathione S-transferase A3, Q16772), Homo sapiens.